# sucrose-6F-phosphate:phosphate 1-alpha-D-glucosyltransferase
KEGG reaction R10987

Equation:
Sucrose 6'-phosphate + Orthophosphate <=> D-Glucose 1-phosphate + beta-D-Fructose 6-phosphate

Compounds:
* Orthophosphate (C00009, H3PO4)
* D-Glucose 1-phosphate (C00103, C6H13O9P)
* Sucrose 6'-phosphate (C02591, C12H23O14P)
* beta-D-Fructose 6-phosphate (C05345, C6H13O9P)

Substrate-product pairs:
* Sucrose 6'-phosphate / beta-D-Fructose 6-phosphate (RC00028)

Enzymes:
* sucrose 6F-phosphate phosphorylase (EC 2.4.1.329)
